MNXR156444: Exchange of Isobutyrylglycine

Reaction: N-isobutyrylglycine [side 1] = N-isobutyrylglycine [side 2]
Mass and charge balanced. Transport between compartments.

The same reaction in each source database:
- BiGG EX_CE4969_e (Exchange of Isobutyrylglycine): Isobutyrylglycine [model boundary] = Isobutyrylglycine [extracellular]
- BiGG ISOBUTte (Transport of Isobutyrylglycine into Extracellular Space): Isobutyrylglycine [extracellular] = Isobutyrylglycine [cytosol]
- BiGG ISOBUTtm (Transport of Isobutyrylglycine into Cytosol): Isobutyrylglycine [cytosol] = Isobutyrylglycine [mitochondrion]
- VMH ISOBUTte: isobutyrylglycine [cytosol] => isobutyrylglycine [extracellular]
- VMH ISOBUTtm: isobutyrylglycine [mitochondrion] => isobutyrylglycine [cytosol]
